Reaction: phylloquinone (MNXM1364296) + L-quinate (MNXM736788) = phylloquinol (MNXM1364297) + 3-dehydroquinate (MNXM736874)
Mass and charge balanced.
Compounds:
- phylloquinone (MNXM1364296; chebi:18067), C31H46O2, charge 0, SMILES CC1=C(C/C=C(\C)CCC[C@H](C)CCC[C@H](C)CCCC(C)C)C(=O)C2=C(C=CC=C2)C1=O
- L-quinate (MNXM736788; chebi:29751), C7H11O6, charge -1, SMILES O=C([O-])[C@]1(O)C[C@@H](O)[C@@H](O)[C@H](O)C1
- phylloquinol (MNXM1364297; chebi:28433), C31H48O2, charge 0, SMILES CC1=C(C/C=C(\C)CCC[C@H](C)CCC[C@H](C)CCCC(C)C)C(O)=C2C=CC=CC2=C1O
- 3-dehydroquinate (MNXM736874; chebi:32364), C7H9O6, charge -1, SMILES O=C1C[C@@](O)(C(=O)[O-])C[C@@H](O)[C@@H]1O

The same reaction in each source database:
- ModelSEED: Quinate + Vitamin K1 = 5-Dehydroquinate + Phytonadiol

Names: quinate dehydrogenase (quinone); 1.1.99.25-RXN.c.metaexp.2-METHYL-3-PHYTYL-14-NAPHTHOQUINONE_CPD-12831; NAD(P)+-independent quinate dehydrogenase; quinate:pyrroloquinoline-quinone 5-oxidoreductase; quinate:quinol 3-oxidoreductase; 1.1.99.25-RXN.e.metaexp.2-METHYL-3-PHYTYL-14-NAPHTHOQUINONE_CPD-12831; quinate/shikimate dehydrogenase (quinone)
EC numbers: 1.1.5.8 (quinate/shikimate dehydrogenase (quinone))
Source identifiers: ModelSEED rxn35592, ModelSEED rxn35599
MetaNetX MNXR180979
